Organism: Homo sapiens
Source: OmniPath curated transcription factor targets

Targets, with the resources that list them (2):
- ACACB (acetyl-CoA carboxylase beta): CollecTRI, DoRothEA, DoRothEA-A, ExTRI, GEREDB, HTRI, HTRIdb, TRRUST; PMID 11076940, 12642900
- DES (desmin): CollecTRI, ExTRI, Pavlidis2021, SIGNOR; PMID 8062833, 8382796

Transcription factor: MYF6 (myogenic factor 6)
